Curated chemical-gene interactions, Comparative Toxicogenomics Database
Organism: Homo sapiens

The compound results in decreased phosphorylation of protein:
- EGFR (PMID 12573320)

Interactions in context:
- the compound binds to and results in decreased phosphorylation of EGFR protein (PMID 12209961)

Compound: N-(4-((4,5-dichloro-2-fluorophenyl)amino)quinazolin-6-yl)acrylamide (MeSH C465666)
